EG10603-MONOMER (cpd29220) in ModelSEED biochemistry

Consumed in:
- 2,4-Dinitrophenol + EG10603-MONOMER <=> CPLX0-7742 (rxn28724)
- CCCP + EG10603-MONOMER <=> CPLX0-7743 (rxn28725)